iSB619: Biomass and maintenance functions
Organism: Staphylococcus aureus subsp. aureus N315
16 reactions.

reaction | equation | compartment | EC | gene rule | PMID
ATP maintenance requirement | ATP + H2O => ADP + H+ + Phosphate | cytosol | 3.6.1.5, 3.6.3.34, 3.6.3.20, 3.6.3.53, 3.6.3.8, 3.6.3.32, 3.6.4.12, 3.6.3.48, 3.6.3.40, 3.6.3.9, 3.6.3.23, 3.6.3.22, 3.6.3.54, 3.6.3.1, 3.6.1.8, 3.6.3.29, 3.6.3.17, 3.6.3.50, 3.6.3.39, 3.6.3.19, 3.6.3.4, 3.6.3.35, 3.6.3.16, 3.6.4.4, 3.6.3.37, 3.6.4.8, 3.6.3.31, 3.6.3.6, 3.6.4.5, 3.6.3.52, 3.6.3.2, 3.6.3.14, 3.6.3.51, 3.6.3.25, 3.6.3.38, 3.6.3.33, 3.6.3.43, 3.6.4.10, 3.6.4.13, 3.6.3.3, 3.6.3.10, 3.6.3.24, 3.6.3.44, 3.6.3.15, 3.6.3.5, 3.6.1.3, 3.6.1.15, 3.6.4.2, 3.6.4.3, 3.6.3.42, 3.6.3.11, 3.6.3.28, 3.6.3.30, 3.6.4.1, 3.6.4.11, 3.6.3.47, 3.6.4.6, 3.6.3.36, 3.6.3.21, 3.6.3.12, 3.6.3.18, 3.6.3.26, 3.6.3.27, 3.6.3.7, 3.6.4.9, 3.6.4.7, 3.6.3.46, 3.6.3.41, 3.6.3.49 | - | -
S Aureus Biomass based on B Subtilis precursors | 1241 3-Phospho-D-glycerate + 2097 Acetyl-CoA + 1236 2-Oxoglutarate + 35115 ATP + 397 D-Erythrose 4-phosphate + 428 Glyceraldehyde 3-phosphate + 712 D-Glucose 6-phosphate + 542 Glycine + 14405 NADPH + 8066 Ammonium + 1785 Oxaloacetate + 642 Phosphoenolpyruvate + 1640 Phosphate + 2994 Pyruvate + 445 Alpha-D-Ribose 5-phosphate + 262 L-Serine + 195 Sulfate => 2852 CO2 + 3015 NADH | cytosol | - | - | - Closed in the default model.
SA biomass 2 without ions | 0.42 1,2-Diacylglycerol (E.coli) + 1.27 LL-2,6-Diaminoheptanedioate + 0.6 Diglucosyl Diglyceride (SA) + 0.01 SA Free Fatty Acids + 1.22 N-Acetyl-D-glucosamine 1-phosphate + 0.38 N-Acetyl-D-glucosamine + 6.6 L-Alanine + 3.11 AMP + 3.88 L-Arginine + 4.48 L-Asparagine + 4.48 L-Aspartate + 20 ATP + 2.51 Cardiolipin (Ecoli) + 2.2 CMP + 0.79 L-Cysteine + 0.76 DAMP + 0.53 DCMP + 0.6 DGMP + 0.73 DTMP + 0.23 D-Glucosamine 1-phosphate + 0.38 D-Glucose + 5.3 Glucosyl Phosphoglycerol (SA) + 8.72 L-Glutamine + 9.68 L-Glutamate + 3.51 Glycine + 4.01 GMP + 20 H2O + 1.45 L-Histidine + 4.06 L-Isoleucine + 5.21 L-Leucine + 5.45 L-Lysine + 1.94 L-Methionine + 0.01 Phosphatidylananine SA + 0.89 Phosphatidylethanolamine (ecoli) + 2.31 Phosphatidylglycerol (Ecoli) + 0.01 Phosphatidylglycine SA + 3.33 L-Phenylalanine + 0.01 Phosphatidylleucine SA + 0.15 Phosphatidyllysine SA + 2.12 L-Proline + 2.6 L-Serine + 2.86 Minor teichoic acid (acetylgalactosamine glucose phosphate, n=30) + 2.54 L-Threonine + 1.27 L-Tryptophan + 2.3 L-Tyrosine + 1.78 UDP-N-acetylmuramate + 2.39 UMP + 4.12 L-Valine => 20 ADP + 20 H+ + 20 Phosphate | cytosol | - | - | - Closed in the default model.
SA biomass 2 without ions or DGDG | 0.42 1,2-Diacylglycerol (E.coli) + 1.27 LL-2,6-Diaminoheptanedioate + 0.01 SA Free Fatty Acids + 1.22 N-Acetyl-D-glucosamine 1-phosphate + 0.38 N-Acetyl-D-glucosamine + 6.6 L-Alanine + 3.11 AMP + 3.88 L-Arginine + 4.48 L-Asparagine + 4.48 L-Aspartate + 20 ATP + 2.51 Cardiolipin (Ecoli) + 2.2 CMP + 0.79 L-Cysteine + 0.76 DAMP + 0.53 DCMP + 0.6 DGMP + 0.73 DTMP + 0.23 D-Glucosamine 1-phosphate + 0.38 D-Glucose + 5.3 Glucosyl Phosphoglycerol (SA) + 8.72 L-Glutamine + 9.68 L-Glutamate + 3.51 Glycine + 4.01 GMP + 20 H2O + 1.45 L-Histidine + 4.06 L-Isoleucine + 5.21 L-Leucine + 5.45 L-Lysine + 1.94 L-Methionine + 0.01 Phosphatidylananine SA + 0.89 Phosphatidylethanolamine (ecoli) + 2.31 Phosphatidylglycerol (Ecoli) + 0.01 Phosphatidylglycine SA + 3.33 L-Phenylalanine + 0.01 Phosphatidylleucine SA + 0.15 Phosphatidyllysine SA + 2.12 L-Proline + 2.6 L-Serine + 2.86 Minor teichoic acid (acetylgalactosamine glucose phosphate, n=30) + 2.54 L-Threonine + 1.27 L-Tryptophan + 2.3 L-Tyrosine + 1.78 UDP-N-acetylmuramate + 2.39 UMP + 4.12 L-Valine => 20 ADP + 20 H+ + 20 Phosphate | cytosol | - | - | - Closed in the default model.
SA biomass 3 without ions | 0.42 1,2-Diacylglycerol (E.coli) + 1.27 LL-2,6-Diaminoheptanedioate + 0.01 SA Free Fatty Acids + 1.22 N-Acetyl-D-glucosamine 1-phosphate + 0.38 N-Acetyl-D-glucosamine + 6.6 L-Alanine + 3.11 AMP + 3.88 L-Arginine + 4.48 L-Asparagine + 4.48 L-Aspartate + 20 ATP + 2.51 Cardiolipin (Ecoli) + 2.2 CMP + 0.79 L-Cysteine + 0.76 DAMP + 0.53 DCMP + 0.012068 Diglucosyl-diacylglycerol (SA) + 0.6 DGMP + 0.73 DTMP + 0.23 D-Glucosamine 1-phosphate + 0.38 D-Glucose + 5.3 Glucosyl Phosphoglycerol (SA) + 8.72 L-Glutamine + 9.68 L-Glutamate + 3.51 Glycine + 4.01 GMP + 20 H2O + 1.45 L-Histidine + 4.06 L-Isoleucine + 5.21 L-Leucine + 5.45 L-Lysine + 1.94 L-Methionine + 0.01 Phosphatidylananine SA + 0.89 Phosphatidylethanolamine (ecoli) + 2.31 Phosphatidylglycerol (Ecoli) + 0.01 Phosphatidylglycine SA + 3.33 L-Phenylalanine + 0.01 Phosphatidylleucine SA + 0.15 Phosphatidyllysine SA + 2.12 L-Proline + 2.6 L-Serine + 2.86 Minor teichoic acid (acetylgalactosamine glucose phosphate, n=30) + 2.54 L-Threonine + 1.27 L-Tryptophan + 2.3 L-Tyrosine + 1.78 UDP-N-acetylmuramate + 2.39 UMP + 4.12 L-Valine => 20 ADP + 20 H+ + 20 Phosphate | cytosol | - | - | - Closed in the default model.
SA biomass 3 without ions | 0.42 1,2-Diacylglycerol (E.coli) + 1.27 LL-2,6-Diaminoheptanedioate + 0.01 SA Free Fatty Acids + 1.22 N-Acetyl-D-glucosamine 1-phosphate + 0.38 N-Acetyl-D-glucosamine + 6.6 L-Alanine + 3.11 AMP + 3.88 L-Arginine + 4.48 L-Asparagine + 4.48 L-Aspartate + 20000 ATP + 2.51 Cardiolipin (Ecoli) + 2.2 CMP + 0.79 L-Cysteine + 0.76 DAMP + 0.53 DCMP + 0.012068 Diglucosyl-diacylglycerol (SA) + 0.6 DGMP + 0.73 DTMP + 0.23 D-Glucosamine 1-phosphate + 0.38 D-Glucose + 5.3 Glucosyl Phosphoglycerol (SA) + 8.72 L-Glutamine + 9.68 L-Glutamate + 3.51 Glycine + 4.01 GMP + 20000 H2O + 1.45 L-Histidine + 4.06 L-Isoleucine + 5.21 L-Leucine + 5.45 L-Lysine + 1.94 L-Methionine + 0.01 Phosphatidylananine SA + 0.89 Phosphatidylethanolamine (ecoli) + 2.31 Phosphatidylglycerol (Ecoli) + 0.01 Phosphatidylglycine SA + 3.33 L-Phenylalanine + 0.01 Phosphatidylleucine SA + 0.15 Phosphatidyllysine SA + 2.12 L-Proline + 2.6 L-Serine + 2.86 Minor teichoic acid (acetylgalactosamine glucose phosphate, n=30) + 2.54 L-Threonine + 1.27 L-Tryptophan + 2.3 L-Tyrosine + 1.78 UDP-N-acetylmuramate + 2.39 UMP + 4.12 L-Valine => 20000 ADP + 20000 H+ + 20000 Phosphate | cytosol | - | - | - Closed in the default model.
SA biomass 4 without ions | 0.42 1,2-Daicylglycerol (Saureus) + 1.27 LL-2,6-Diaminoheptanedioate + 0.01 SA Free Fatty Acids + 1.22 N-Acetyl-D-glucosamine 1-phosphate + 0.38 N-Acetyl-D-glucosamine + 6.6 L-Alanine + 3.11 AMP + 3.88 L-Arginine + 4.48 L-Asparagine + 4.48 L-Aspartate + 20000 ATP + 2.51 Cardiolipin (Saureus) + 2.2 CMP + 0.79 L-Cysteine + 0.76 DAMP + 0.53 DCMP + 0.012068 Diglucosyl-diacylglycerol (SA) 2 + 0.6 DGMP + 0.73 DTMP + 0.23 D-Glucosamine 1-phosphate + 0.38 D-Glucose + 5.3 Glucosyl Phosphoglycerol (SA) + 8.72 L-Glutamine + 9.68 L-Glutamate + 3.51 Glycine + 4.01 GMP + 20000 H2O + 1.45 L-Histidine + 4.06 L-Isoleucine + 5.21 L-Leucine + 5.45 L-Lysine + 1.94 L-Methionine + 0.01 Phosphatidylalanine SA2 + 0.89 Phosphatidylethanolamine (Saureus) + 2.31 Phosphatidylglycerol (Saureus) + 0.01 Phosphatidylglycine SA2 + 3.33 L-Phenylalanine + 0.01 Phosphatidylleucine SA2 + 0.15 Phosphatidyllysine SA2 + 2.12 L-Proline + 2.6 L-Serine + 2.86 Minor teichoic acid (acetylgalactosamine glucose phosphate, n=30) + 2.54 L-Threonine + 1.27 L-Tryptophan + 2.3 L-Tyrosine + 1.78 UDP-N-acetylmuramate + 2.39 UMP + 4.12 L-Valine => 20000 ADP + 20000 H+ + 20000 Phosphate | cytosol | - | - | - Closed in the default model.
SA biomass 5 without ions | 0.42 1,2-Daicylglycerol (Saureus) + 1.27 LL-2,6-Diaminoheptanedioate + 0.01 SA Free Fatty Acids + 1.22 N-Acetyl-D-glucosamine 1-phosphate + 0.38 N-Acetyl-D-glucosamine + 6.6 L-Alanine + 3.11 AMP + 3.88 L-Arginine + 4.48 L-Asparagine + 4.48 L-Aspartate + 20000 ATP + 2.51 Cardiolipin (Saureus) + 2.2 CMP + 0.79 L-Cysteine + 0.76 DAMP + 0.53 DCMP + 0.012068 Diglucosyl-diacylglycerol (SA) 2 + 0.6 DGMP + 0.73 DTMP + 0.23 D-Glucosamine 1-phosphate + 5.3 Glucosyl Phosphoglycerol (SA) + 8.72 L-Glutamine + 9.68 L-Glutamate + 3.51 Glycine + 4.01 GMP + 20000 H2O + 1.45 L-Histidine + 4.06 L-Isoleucine + 5.21 L-Leucine + 5.45 L-Lysine + 1.94 L-Methionine + 0.01 Phosphatidylalanine SA2 + 0.89 Phosphatidylethanolamine (Saureus) + 2.31 Phosphatidylglycerol (Saureus) + 0.01 Phosphatidylglycine SA2 + 3.33 L-Phenylalanine + 0.01 Phosphatidylleucine SA2 + 0.15 Phosphatidyllysine SA2 + 2.12 L-Proline + 2.6 L-Serine + 2.86 Minor teichoic acid (acetylgalactosamine glucose phosphate, n=30) + 2.54 L-Threonine + 1.27 L-Tryptophan + 2.3 L-Tyrosine + 1.78 UDP-N-acetylmuramate + 2.39 UMP + 4.12 L-Valine => 20000 ADP + 20000 H+ + 20000 Phosphate | cytosol | - | - | - Closed in the default model.
SA biomass 6 without ions | 0.42 1,2-Daicylglycerol (Saureus) + 1.27 LL-2,6-Diaminoheptanedioate + 0.01 SA Free Fatty Acids + 1.22 N-Acetyl-D-glucosamine 1-phosphate + 0.38 N-Acetyl-D-glucosamine + 6.6 L-Alanine + 3.11 AMP + 3.88 L-Arginine + 4.48 L-Asparagine + 4.48 L-Aspartate + 20000 ATP + 2.51 Cardiolipin (Saureus) + 2.2 CMP + 0.79 L-Cysteine + 0.76 DAMP + 0.53 DCMP + 0.012068 Diglucosyl-diacylglycerol (SA) 2 + 0.6 DGMP + 0.73 DTMP + 0.23 D-Glucosamine 1-phosphate + 5.3 Glucosyl Phosphoglycerol (SA) + 8.72 L-Glutamine + 9.68 L-Glutamate + 3.51 Glycine + 4.01 GMP + 20000 H2O + 0.01 Heme O + 1.45 L-Histidine + 4.06 L-Isoleucine + 5.21 L-Leucine + 5.45 L-Lysine + 1.94 L-Methionine + 0.01 Phosphatidylalanine SA2 + 0.89 Phosphatidylethanolamine (Saureus) + 2.31 Phosphatidylglycerol (Saureus) + 0.01 Phosphatidylglycine SA2 + 3.33 L-Phenylalanine + 0.01 Phosphatidylleucine SA2 + 0.15 Phosphatidyllysine SA2 + 2.12 L-Proline + 0.01 Putrescine + 2.6 L-Serine + 0.01 Siroheme + 0.01 Spermidine + 2.86 Minor teichoic acid (acetylgalactosamine glucose phosphate, n=30) + 2.54 L-Threonine + 1.27 L-Tryptophan + 2.3 L-Tyrosine + 1.78 UDP-N-acetylmuramate + 2.39 UMP + 4.12 L-Valine => 20000 ADP + 20000 H+ + 20000 Phosphate | cytosol | - | - | - Closed in the default model.
SA biomass 6 without ions | 0.42 1,2-Daicylglycerol (Saureus) + 1.27 LL-2,6-Diaminoheptanedioate + 0.01 SA Free Fatty Acids + 1.22 N-Acetyl-D-glucosamine 1-phosphate + 0.38 N-Acetyl-D-glucosamine + 6.6 L-Alanine + 3.11 AMP + 3.88 L-Arginine + 4.48 L-Asparagine + 4.48 L-Aspartate + 20000 ATP + 2.51 Cardiolipin (Saureus) + 2.2 CMP + 0.79 L-Cysteine + 0.76 DAMP + 0.53 DCMP + 0.012068 Diglucosyl-diacylglycerol (SA) 2 + 0.6 DGMP + 0.73 DTMP + 0.23 D-Glucosamine 1-phosphate + 5.3 Glucosyl Phosphoglycerol (SA) + 8.72 L-Glutamine + 9.68 L-Glutamate + 3.51 Glycine + 4.01 GMP + 20000 H2O + 1.45 L-Histidine + 4.06 L-Isoleucine + 5.21 L-Leucine + 5.45 L-Lysine + 1.94 L-Methionine + 0.01 Phosphatidylalanine SA2 + 0.89 Phosphatidylethanolamine (Saureus) + 2.31 Phosphatidylglycerol (Saureus) + 0.01 Phosphatidylglycine SA2 + 3.33 L-Phenylalanine + 0.01 Phosphatidylleucine SA2 + 0.15 Phosphatidyllysine SA2 + 2.12 L-Proline + 0.01 Putrescine + 2.6 L-Serine + 0.01 Spermidine + 2.86 Minor teichoic acid (acetylgalactosamine glucose phosphate, n=30) + 2.54 L-Threonine + 1.27 L-Tryptophan + 2.3 L-Tyrosine + 1.78 UDP-N-acetylmuramate + 2.39 UMP + 4.12 L-Valine => 20000 ADP + 20000 H+ + 20000 Phosphate | cytosol | - | - | - Closed in the default model.
SA biomass 7 without ions | 0.01 10-Formyltetrahydrofolate + 0.42 1,2-Daicylglycerol (Saureus) + 1.27 LL-2,6-Diaminoheptanedioate + 0.01 SA Free Fatty Acids + 1.22 N-Acetyl-D-glucosamine 1-phosphate + 0.38 N-Acetyl-D-glucosamine + 6.6 L-Alanine + 3.11 AMP + 3.88 L-Arginine + 4.48 L-Asparagine + 4.48 L-Aspartate + 20000 ATP + 2.51 Cardiolipin (Saureus) + 2.2 CMP + 0.79 L-Cysteine + 0.76 DAMP + 0.53 DCMP + 0.012068 Diglucosyl-diacylglycerol (SA) 2 + 0.6 DGMP + 0.73 DTMP + 0.01 FAD + 0.23 D-Glucosamine 1-phosphate + 5.3 Glucosyl Phosphoglycerol (SA) + 8.72 L-Glutamine + 9.68 L-Glutamate + 3.51 Glycine + 4.01 GMP + 20000 H2O + 0.01 Heme O + 1.45 L-Histidine + 4.06 L-Isoleucine + 5.21 L-Leucine + 5.45 L-Lysine + 1.94 L-Methionine + 0.01 5,10-Methylenetetrahydrofolate + 0.01 NAD+ + 0.01 NADP+ + 0.01 Phosphatidylalanine SA2 + 0.89 Phosphatidylethanolamine (Saureus) + 2.31 Phosphatidylglycerol (Saureus) + 0.01 Phosphatidylglycine SA2 + 3.33 L-Phenylalanine + 0.01 Phosphatidylleucine SA2 + 0.15 Phosphatidyllysine SA2 + 2.12 L-Proline + 0.01 Putrescine + 2.6 L-Serine + 0.01 Siroheme + 0.01 Spermidine + 2.86 Minor teichoic acid (acetylgalactosamine glucose phosphate, n=30) + 0.01 5,6,7,8-Tetrahydrofolate + 2.54 L-Threonine + 1.27 L-Tryptophan + 2.3 L-Tyrosine + 1.78 UDP-N-acetylmuramate + 2.39 UMP + 4.12 L-Valine => 20000 ADP + 20000 H+ + 20000 Phosphate | cytosol | - | - | - Closed in the default model.
SA biomass 7 without ions | 0.01 10-Formyltetrahydrofolate + 0.42 1,2-Daicylglycerol (Saureus) + 1.27 LL-2,6-Diaminoheptanedioate + 0.01 SA Free Fatty Acids + 1.22 N-Acetyl-D-glucosamine 1-phosphate + 0.38 N-Acetyl-D-glucosamine + 6.6 L-Alanine + 3.11 AMP + 3.88 L-Arginine + 4.48 L-Asparagine + 4.48 L-Aspartate + 20000 ATP + 2.51 Cardiolipin (Saureus) + 2.2 CMP + 0.79 L-Cysteine + 0.76 DAMP + 0.53 DCMP + 0.012068 Diglucosyl-diacylglycerol (SA) 2 + 0.6 DGMP + 0.73 DTMP + 0.01 FAD + 0.23 D-Glucosamine 1-phosphate + 5.3 Glucosyl Phosphoglycerol (SA) + 8.72 L-Glutamine + 9.68 L-Glutamate + 3.51 Glycine + 4.01 GMP + 20000 H2O + 1.45 L-Histidine + 4.06 L-Isoleucine + 5.21 L-Leucine + 5.45 L-Lysine + 1.94 L-Methionine + 0.01 5,10-Methylenetetrahydrofolate + 0.01 NAD+ + 0.01 NADP+ + 0.01 Phosphatidylalanine SA2 + 0.89 Phosphatidylethanolamine (Saureus) + 2.31 Phosphatidylglycerol (Saureus) + 0.01 Phosphatidylglycine SA2 + 3.33 L-Phenylalanine + 0.01 Phosphatidylleucine SA2 + 0.15 Phosphatidyllysine SA2 + 2.12 L-Proline + 0.01 Putrescine + 2.6 L-Serine + 0.01 Spermidine + 2.86 Minor teichoic acid (acetylgalactosamine glucose phosphate, n=30) + 0.01 5,6,7,8-Tetrahydrofolate + 2.54 L-Threonine + 1.27 L-Tryptophan + 2.3 L-Tyrosine + 1.78 UDP-N-acetylmuramate + 2.39 UMP + 4.12 L-Valine => 20000 ADP + 20000 H+ + 20000 Phosphate | cytosol | - | - | - Closed in the default model.
SA biomass 8 without ions | 0.01 10-Formyltetrahydrofolate + 0.42 1,2-Daicylglycerol (Saureus) + 1.27 LL-2,6-Diaminoheptanedioate + 0.01 SA Free Fatty Acids + 1.22 N-Acetyl-D-glucosamine 1-phosphate + 0.38 N-Acetyl-D-glucosamine + 6.6 L-Alanine + 3.11 AMP + 3.88 L-Arginine + 4.48 L-Asparagine + 4.48 L-Aspartate + 20000 ATP + 2.51 Cardiolipin (Saureus) + 2.2 CMP + 0.79 L-Cysteine + 0.76 DAMP + 0.53 DCMP + 0.012068 Diglucosyl-diacylglycerol (SA) 2 + 0.6 DGMP + 0.73 DTMP + 0.01 FAD + 0.23 D-Glucosamine 1-phosphate + 5.3 Glucosyl Phosphoglycerol (SA) + 8.72 L-Glutamine + 9.68 L-Glutamate + 3.51 Glycine + 4.01 GMP + 20000 H2O + 0.01 Heme O + 1.45 L-Histidine + 4.06 L-Isoleucine + 5.21 L-Leucine + 5.45 L-Lysine + 1.94 L-Methionine + 0.01 5,10-Methylenetetrahydrofolate + 0.01 NAD+ + 0.01 NADP+ + 0.01 Phosphatidylalanine SA2 + 0.89 Phosphatidylethanolamine (Saureus) + 2.31 Phosphatidylglycerol (Saureus) + 0.01 Phosphatidylglycine SA2 + 3.33 L-Phenylalanine + 0.01 Phosphatidylleucine SA2 + 0.15 Phosphatidyllysine SA2 + 2.12 L-Proline + 0.01 Putrescine + 2.6 L-Serine + 0.01 Siroheme + 0.01 Spermidine + 2.86 Minor teichoic acid (acetylgalactosamine glucose phosphate, n=30) + 0.01 5,6,7,8-Tetrahydrofolate + 0.01 Thiamin + 2.54 L-Threonine + 1.27 L-Tryptophan + 2.3 L-Tyrosine + 1.78 UDP-N-acetylmuramate + 2.39 UMP + 4.12 L-Valine => 20000 ADP + 20000 H+ + 20000 Phosphate | cytosol | - | - | -
SA biomass 2 lipids only | 0.42 1,2-Diacylglycerol (E.coli) + 0.6 Diglucosyl Diglyceride (SA) + 0.01 SA Free Fatty Acids + 2.51 Cardiolipin (Ecoli) + 0.01 Phosphatidylananine SA + 0.89 Phosphatidylethanolamine (ecoli) + 2.31 Phosphatidylglycerol (Ecoli) + 0.01 Phosphatidylglycine SA + 0.01 Phosphatidylleucine SA + 0.15 Phosphatidyllysine SA => H2O | cytosol | - | - | - Closed in the default model.
SA biomass only nucleutides | 3.11 AMP + 2.2 CMP + 0.76 DAMP + 0.53 DCMP + 0.6 DGMP + 0.73 DTMP + 4.01 GMP + 2.39 UMP => H2O | cytosol | - | - | - Closed in the default model.
SA biomass only amino acids | 6.6 L-Alanine + 3.88 L-Arginine + 4.48 L-Asparagine + 4.48 L-Aspartate + 0.79 L-Cysteine + 8.72 L-Glutamine + 8.72 L-Glutamate + 3.51 Glycine + 1.45 L-Histidine + 4.06 L-Isoleucine + 5.21 L-Leucine + 5.45 L-Lysine + 1.94 L-Methionine + 3.33 L-Phenylalanine + 2.12 L-Proline + 2.6 L-Serine + 2.54 L-Threonine + 1.27 L-Tryptophan + 2.3 L-Tyrosine + 4.12 L-Valine => H2O | cytosol | - | - | - Closed in the default model.